Pathway figure: Methylation cycle pathway: (A) Methionine and homocysteine (Hcys) are generated by the following enzymes: CBS = cystathionine Beta-synthase, MAT = methionine adenosyltransferase, MS = methionine synthase, SAHH = S-adenosylhomocysteine hydrolasa
Paper: Influence of phenylketonuria's diet on dimethylated arginines and methylation cycle. Fernando Andrade, et al. Medicine (Baltimore). 2017 Jul;96(27):e7392. PMC5502164, F1
Automatic matches of the figure's words to Homo sapiens gene names (unchecked): HLA-DRB1, VIT, CBS, GAMT

Caption: Methylation cycle pathway: (A) Methionine and homocysteine (Hcys) are generated by the following enzymes: CBS = cystathionine β-synthase, MAT = methionine adenosyltransferase, MS = methionine synthase, SAHH = S-adenosylhomocysteine hydrolasa. (B) Asymmetric dimethylarginine (ADMA) synthesis catalyzed by protein arginine methyltransferases (PRMT) and proteinases, and its involvement in the inhibition of nitric oxide by competition with nitric oxide synthase (NOS) for arginine. ADMA is degraded to citrulline and amines by dimethylarginine dimethylamino hydrolase (DDAH). (C) Relationship between the metabolic pathway from arginine to creatine, where guanidinoacetate acts as a methyl acceptor, and the methylation cycle. AGAT = l-arginine: glycine amidinotransferase, GAMT = guanidinoacetate N-methyltransferase.
